PCLAF
Organism: Homo sapiens
Identifier: Q15004
Protein name: PCNA-associated factor

Regulation collected from pathway and interaction resources:
1. Signalling regulators without a cited paper, each activates PCLAF: IFNA2 [Wang]
2. E2F4 (Transcription factor E2F4) represses transcription of PCLAF [ENCODE-proximal, HTRIdb, PAZAR, ReMap, TRRUST, DoRothEA confidence A; PMID 17531812, 23593430]
3. ATF3 (Cyclic AMP-dependent transcription factor ATF-3) regulates transcription of PCLAF [TRRUST, DoRothEA confidence D; PMID 19219066]
4. E2F6 (Transcription factor E2F6) represses transcription of PCLAF [TRRUST, DoRothEA confidence D; PMID 23593430]
5. NR1I2 (Nuclear receptor subfamily 1 group I member 2) induces transcription of PCLAF [HTRI; PMID 19129222]
6. Binding partners, no direction known: PCNA [ELM, HINT, HuRI, IntAct, Lit-BM-17; PMID 25762514, 30102405, 11313979, 16288740, 21700221, 26496610, 33961781, 36734974, 32296183, 21628590, 24958773, 26186194]

Intercellular roles and location: intracellular